Reaction: 1,2-Diacyl-sn-glycerol(20:5(5Z,8Z,11Z,14Z,17Z)/20:5(5Z,8Z,11Z,14Z,17Z)) (MNXM1091561) + Phosphatidylethanolamine(14:0/22:6(4Z,7Z,10Z,13Z,16Z,19Z)) (MNXM1093844) = Triacylglycerol (20:5(5Z,8Z,11Z,14Z,17Z)/20:5(5Z,8Z,11Z,14Z,17Z)/22:6(4Z,7Z,10Z,13Z,16Z,19Z)) (MNXM1094233) + 1-tetradecanoyl-sn-glycero-3-phosphoethanolamine (MNXM1369092)
Not balanced or not checked.
Compounds:
- 1,2-Diacyl-sn-glycerol(20:5(5Z,8Z,11Z,14Z,17Z)/20:5(5Z,8Z,11Z,14Z,17Z)) (MNXM1091561; biggM:12dgr205n3)
- Phosphatidylethanolamine(14:0/22:6(4Z,7Z,10Z,13Z,16Z,19Z)) (MNXM1093844; biggM:pe140226n3)
- Triacylglycerol (20:5(5Z,8Z,11Z,14Z,17Z)/20:5(5Z,8Z,11Z,14Z,17Z)/22:6(4Z,7Z,10Z,13Z,16Z,19Z)) (MNXM1094233; biggM:tag205n3205n3226n3)
- 1-tetradecanoyl-sn-glycero-3-phosphoethanolamine (MNXM1369092; chebi:84299), C19H40NO7P, charge 0, SMILES CCCCCCCCCCCCCC(=O)OC[C@@H](O)COP(=O)([O-])OCC[NH3+]

The same reaction in each source database:
- BiGG: 1-Acyl-sn-glycero-3-phosphoethanolamine (n-C14:0) + Triacylglycerol (20:5(5Z,8Z,11Z,14Z,17Z)/20:5(5Z,8Z,11Z,14Z,17Z)/22:6(4Z,7Z,10Z,13Z,16Z,19Z)) = 1,2-Diacyl-sn-glycerol(20:5(5Z,8Z,11Z,14Z,17Z)/20:5(5Z,8Z,11Z,14Z,17Z)) + Phosphatidylethanolamine(14:0/22:6(4Z,7Z,10Z,13Z,16Z,19Z))

Names: Phospholipid: diacylglycerol acyltransferase (20:5(5Z,8Z,11Z,14Z,17Z)/20:5(5Z,8Z,11Z,14Z,17Z)/22:6(4Z,7Z,10Z,13Z,16Z,19Z))

Source identifiers: BiGG PLDAGAT_EPA_EPA_DHA_PE_9_c
MetaNetX MNXR161115
